Reaction: beta-D-mannose 6-phosphate [side 1] + an [HPr]-L-histidine [side 1] = an [HPr protein]-Npi-phospho-L-histidine [side 1] + 2 H(+) [side 1] + beta-D-mannose [side 2]
Mass and charge balanced. Transport between compartments.
Compounds:
- beta-D-mannose 6-phosphate (MNXM1103551; chebi:49728), C6H13O9P, charge 0, SMILES O=P(O)(O)OC[C@H]1O[C@@H](O)[C@@H](O)[C@@H](O)[C@@H]1O
- an [HPr]-L-histidine (MNXM162244; metacycM:Hpr-Histidine), C6H7N3O*2, charge 0, SMILES [*]N[C@@H](CC1=CNC=N1)C([*])=O
- an [HPr protein]-Npi-phospho-L-histidine (MNXM162243; metacycM:Hpr-pi-phospho-L-histidines), C6H6N3O4P*2, charge -2, SMILES [*]N[C@@H](CC1=CN=CN1P(=O)([O-])[O-])C([*])=O
- H(+) (MNXM1; mnx:PROTON), H, charge 1, SMILES [H+]
- beta-D-mannose (MNXM731842; chebi:28563), C6H12O6, charge 0, SMILES OC[C@H]1O[C@@H](O)[C@@H](O)[C@@H](O)[C@@H]1O

The same reaction in each source database:
- MetaCyc: an [HPr protein]-Npi-phospho-L-histidine [inside] + beta-D-mannopyranose [outside] => beta-D-mannopyranose 6-phosphate [inside] + an [HPr]-L-histidine [inside]

Names: protein-N(pi)-phosphohistidine--D-mannose phosphotransferase
EC numbers: 2.7.1.191 (protein-N(pi)-phosphohistidine--D-mannose phosphotransferase)
Source identifiers: MetaCyc RXN-15165
MetaNetX MNXR119183
